Receptor: AT5G45840
Organism: Arabidopsis thaliana

Ligands in cell-cell communication lists:
- LURE1.2 (Protein LURE 1.2): listed by PlantPhoneDB; from STRING; from IntAct; from literature